MNXR99513: Iron (III) transport via ABC system (GTP) (periplasm)

Reaction: GDP [side 1] + Fe(3+) [side 1] + H(+) [side 1] + phosphate [side 1] = GTP [side 1] + Fe(3+) [side 2] + H2O [side 1]
Mass and charge balanced. Transport between compartments.
Compounds:
- GDP (MNXM1103285; chebi:58189), C10H12N5O11P2, charge -3, SMILES NC1=NC2=C(N=CN2[C@@H]2O[C@H](COP(=O)([O-])OP(=O)([O-])[O-])[C@@H](O)[C@H]2O)C(=O)N1
- Fe(3+) (MNXM1370984; chebi:29034), Fe, charge 3, SMILES [Fe+3]
- H(+) (MNXM1; mnx:PROTON), H, charge 1, SMILES [H+]
- phosphate (MNXM9; chebi:43474), HO4P, charge -2, SMILES [H]OP(=O)([O-])[O-]
- GTP (MNXM1103553; chebi:37565), C10H12N5O14P3, charge -4, SMILES NC1=NC2=C(N=CN2[C@@H]2O[C@H](COP(=O)([O-])OP(=O)([O-])OP(=O)([O-])[O-])[C@@H](O)[C@H]2O)C(=O)N1
- H2O (WATER; mnx:WATER), H2O, charge 0, SMILES [H]O[H]

The same reaction in each source database:
- BiGG FE3Gabcpp (Iron (III) transport via ABC system (GTP) (periplasm)): Iron (Fe3+) [cytosol] + GDP C10H12N5O11P2 [cytosol] + H+ [cytosol] + Phosphate [cytosol] = GTP C10H12N5O14P3 [cytosol] + H2O H2O [cytosol] + Iron (Fe3+) [periplasm]
